Regulon: mqsA regulon
Species: Escherichia coli str. K-12 substr. MG1655
Database: Abasy Atlas
Regulator gene: b3021, antitoxin of the MqsRA TA system/DNA-binding transcriptional repressor MqsA

Repressed targets (8):
- rpoS (b2741), RNA polymerase, sigma S (sigma 38) factor: strong evidence
- mqsR (b3022), mRNA interferase, toxin of the MqsR-MqsA toxin-antitoxin system: strong evidence
- mqsA (b3021), MqsA antitoxin of the MqsRA toxin-antitoxin system and DNA-binding transcriptional repressor: strong evidence
- csgG (b1037), curli secretion channel: strong evidence
- csgF (b1038), curli assembly component: strong evidence
- csgE (b1039), curli transport specificity factor: strong evidence
- csgD (b1040), CsgD DNA-binding transcriptional dual regulator: strong evidence
- cspD (b0880), DNA replication inhibitor: strong evidence
